lipids (cpd16817) in ModelSEED biochemistry

Formed in:
- 0.005603 Ergosterol + 3.2e-05 Lanosterol + 0.000114 Fecosterol + 1.5e-05 Zymosterol + 0.000125 5,7,22,24(28)-Ergostatetraenol + 0.000373 ps_BS + 0.000697 Phosphatidylethanolamine + 0.002884 Lecithin + 0.000781 Triglyceride + 0.001531 1-Phosphatidyl-myo-inositol + 9.6e-05 Episterol + 5.6e-05 4,4-dimethylzymosterol + 0.000812 ergosterol-ester + 6.6e-05 inositol-mannose-P-inositol-P-D-ceramide + 0.000351 inositol-mannose-P-inositol-P-P-ceramide + 0.000206 acyl-acid <=> lipids (rxn12877)
- 0.005155 Ergosterol + 7.4e-05 Lanosterol + 6.8e-05 Fecosterol + 1.5e-05 Zymosterol + 0.000167 5,7,22,24(28)-Ergostatetraenol + 0.000302 ps_BS + 8.3e-05 Phosphatidylethanolamine + 0.00166 Lecithin + 0.003618 Triglyceride + 0.001656 1-Phosphatidyl-myo-inositol + 6.2e-05 Episterol + 4.6e-05 4,4-dimethylzymosterol + 0.004632 ergosterol-ester + 9e-06 inositol-mannose-P-inositol-P-D-ceramide + 7.5e-05 inositol-mannose-P-inositol-P-P-ceramide + 0.000723 acyl-acid <=> lipids (rxn13038)
- 1.466 Glycerol trioleate + 0.373 glycerol tripalmitate + 1.035 Glyceroltrilinolate + 0.157 Glyceroltrilinoleate + 0.034 Glyceroltripalmitoleate + 0.093 Glyceroltristearate <=> lipids (rxn31596)